Organism: Staphylococcus aureus (strain COL)

Sub-pathway: 7,8-dihydroneopterin triphosphate from GTP
Step 1 of 1: GTP cyclohydrolase FolE2, gene folE2 (SACOL0613), UniProt Q5HIA9, EC 3.5.4.16
  GTP + H2O = 7,8-dihydroneopterin 3'-triphosphate + formate + H(+) [RHEA:17473]
  Evidence for the pathway: by sequence model

Pathway: 7,8-dihydroneopterin triphosphate biosynthesis (cofactor biosynthesis) in Staphylococcus aureus (strain COL).
